OptFlux repository model iCyc792: Ubiquinone and other terpenoid-quinone biosynthesis
Organism: an organism that the file does not name
11 reactions and 17 genes.
The model file names no subsystems; reactions are grouped by the subsystem or pathway that their identifiers have in BiGG, VMH, KEGG or MetaCyc, so a group may be only a fragment of its pathway.

reaction | equation | compartment | EC | gene rule | PMID
Chorismate hydroxymutase | Chorismate <=> Isochorismate | cytosol | 5.4.4.2 | PCC7424_4752 | -
2-succinyl-5-enolpyruvyl-6-hydroxy-3-cyclohexene-1-carboxylate | 2-Oxoglutarate + H+ + Isochorismate => CO2 + 2-Succinyl-5-enolpyruvyl-6-hydroxy-3-cyclohexene-1-carboxylate | cytosol | 2.2.1.9 | PCC7424_2817 | -
2-succinyl-6-hydroxy-2,4-cyclohexadiene-1-carboxylate synthase | 2-Succinyl-5-enolpyruvyl-6-hydroxy-3-cyclohexene-1-carboxylate => Pyruvate + SHCHC | cytosol | 4.2.99.20 | PCC7424_1450 | -
O-Succinylbenzoate:CoA ligase (AMP-forming) | ATP + CoA + Succinylbenzoate => PPi + AMP + Succinylbenzoyl-CoA | cytosol | 6.2.1.26 | PCC7424_0919 | -
L-Tyrosine:2-oxoglutarate aminotransferase | 2-Oxoglutarate + L-Tyrosine <=> L-Glutamate + p-hydroxyphenylpyruvate | cytosol | 2.6.1.5 | PCC7424_4784 or PCC7424_4240 or PCC7424_0436 | -
4-Hydroxyphenylpyruvate:oxygen oxidoreductase | O2 + p-hydroxyphenylpyruvate => CO2 + Homogentisate | cytosol | 1.13.11.27 | PCC7424_1807 | -
1,4-dihydroxy-2-naphthoate phytyltransferase | NAD + 1-4-Dihydroxy-2-naphthoate + Phytyl diphosphate <=> NADH + CO2 + PPi + Demethylphylloquinone | cytosol | 2.5.1.- | PCC7424_4753 | -
demethylphylloquinone methyltransferase | S-Adenosyl-L-methionine + Demethylphylloquinone => H+ + S-Adenosyl-homocysteine + Vitamin K1 | cytosol | 2.1.1.- | PCC7424_3791 or PCC7424_2090 or PCC7424_5223 or PCC7424_0878 or PCC7424_0747 | -
2-octaprenyl-6-hydroxyphenol methylase | S-Adenosyl-L-methionine + 2-Octaprenyl-6-hydroxyphenol <=> H+ + S-Adenosyl-homocysteine + 2-Octaprenyl-6-methoxyphenol | cytosol | 2.1.1.64 | PCC7424_3811 or PCC7424_2631 | -
S-adenosyl-L-methionine:gamma-tocopherol 5-O-methyltransferase | S-Adenosyl-L-methionine + gamma-Tocopherol => H+ + S-Adenosyl-homocysteine + Vitamin E | cytosol | 2.1.1.95 | PCC7424_1808 | -
rxn07335 | S-Adenosyl-L-methionine + delta-Tocopherol => H+ + S-Adenosyl-homocysteine + beta-Tocopherol | cytosol | 2.1.1.95 | PCC7424_1808 | -